Olfr71 (MGI:MGI:1860080)
GO-CAM causal activity model. Organism: Mus musculus.

Annotated activities:
- Or13j1 acts causally upstream of or within G protein-coupled receptor signaling pathway [sequence alignment: PMID 14611657]
- Or13j1 acts causally upstream of or within sensory perception of smell [author statement supported by traceable reference: PMID 10452948]
- Or13j1 has olfactory receptor activity [author statement supported by traceable reference: PMID 10452948]
Other statements:
- Or13j1 (located in membrane) [sequence alignment: PMID 14611657]
- Or13j1 (located in plasma membrane) [sequence similarity: PMID 10452948]